EC 1.4.3.11: L-glutamate oxidase (BRENDA) (part 1 of 2)
Synonyms: dehydrogenase, glutamate (acceptor), GLOD, GluOx, glutamate oxidase, glutamic acid oxidase, glutamic dehydrogenase (acceptor), L-GLOD, l-GlOx, L-glutamate oxidase, L-glutamic acid oxidase, LGOX
KEGG pathways: Biosynthesis of secondary metabolites; Isoquinoline alkaloid biosynthesis; Phenylalanine, tyrosine and tryptophan biosynthesis; Tyrosine metabolism

Boehmer, A.; Mueller, A.; Passarge, M.; Liebs, P.; Honeck, H.; Mueller, H.G. A novel L-glutamate oxidase from Streptomyces endus. Purification and properties (1989), Eur. J. Biochem., 182, 327-332.
Organisms: Streptomyces hygroscopicus subsp. hygroscopicus
Substrates and products: 4-benzyl-L-glutamate + O2 + H2O -> 4-benzyl-2-oxoglutarate + NH3 + H2O2 (13% of the activity with L-glutamate); L-glutamate + O2 + H2O -> 2-oxoglutarate + NH3 + H2O2 (high specificity for L-glutamate)
Cofactors: FAD (one molecule of noncovalently bound FAD per subunit)
Inhibitors (-): 4-Chloro-7-nitrobenzo-2-oxa-1,3-diazol (1 mM, 18% loss of activity); Ag+ (0.1 mM AgNO3, 94% loss of activity); Hg2+ (0.1 mM HgCl2, complete inactivation); PCMB (1 mM, 16% loss of activity)
KM: 1.1 mM for L-glutamate (pH 7.0); 1.86 mM for O2
Specific activity: 6 µmol/min/mg
Localisation: extracellular
Source tissue: culture medium
Subunits: dimer (2 * 50000, SDS-PAGE)
Molecular weight: 50000 Da (2 * 50000, SDS-PAGE); 90000 Da (gel filtration)
pH optimum: 6.5-8
pH range: 5.5-8.5 (pH 5.5: about 30% of maximal activity, pH 8.5: about 80% of maximal activity)
Temperature optimum: 30-45 °C
Temperature range: 25-60 °C (25°C: about 75% of maximal activity, 60°C: about 55% of maximal activity)
pH stability: 5.5-7.5 (37°C, 15 min, stable)
Thermal stability: 60 °C (pH 7.0, 1 h, stable)

Kamei, T.; Asano, K.; Kondo, H.; Matsuzaki, M.; Nakamura, S. L-Glutamate oxidase from Streptomyces violascens. II. Properties (1983), Chem. Pharm. Bull., 31, 3609-3616.
Organisms: Streptomyces violascens, Streptomyces violascens H82-N-SY7
Protein: H82-N-SY7 [Streptomyces violascens, Streptomyces violascens H82-N-SY7]
Substrates and products: L-Gln + O2 + H2O -> 2-oxoglutaric acid 5-amide + NH3 + H2O2 (2.5% of the activity with L-glutamate at pH 5.0, 32.1% of the activity with L-glutamate at pH 6.8) [Streptomyces violascens, Streptomyces violascens H82-N-SY7]; L-glutamate + O2 + H2O -> 2-oxoglutarate + NH3 + H2O2 (no activity with NADP+, methylene blue, thionine and ferricyanide as electron acceptor) [Streptomyces violascens, Streptomyces violascens H82-N-SY7]; L-His + O2 + H2O -> 2-oxo-3-(1H-imidazol-4yl)-propionic acid + NH3 + H2O2 (2.4% of the activity with L-glutamate, 13.1% of the activity with L-glutamate at pH 6.8) [Streptomyces violascens, Streptomyces violascens H82-N-SY7]; L-Tyr + O2 + H2O -> 3-(4-hydroxyphenyl)-2-oxopropionic acid + NH3 + H2O2 (2.7% of the activity with L-glutamate) [Streptomyces violascens, Streptomyces violascens H82-N-SY7]
Cofactors: FAD (one molecule of noncovalently bound FAD per subunit) [Streptomyces violascens]
Inhibitors (-): Ag+ (1 mM AgNO3, complete inhibition) [Streptomyces violascens]; Cu2+ (1 mM CuCl2, 22.4% inhibition) [Streptomyces violascens]; Hg2+ (1 mM HgCl2, complete inhibition) [Streptomyces violascens]; N-bromosuccinimide (1 mM, 77.6% inhibition) [Streptomyces violascens]; PCMB (1 mM, 42.8% inhibition) [Streptomyces violascens]
KM: 1.1 mM for L-glutamate (pH 5.0) [Streptomyces violascens]; 3.3 mM for L-glutamate (pH 6.8) [Streptomyces violascens]; 5 mM for L-His (pH 6.8) [Streptomyces violascens]; 6.7 mM for L-Gln (pH 6.8) [Streptomyces violascens]; 10 mM for L-Gln (pH 5.0) [Streptomyces violascens]
pH optimum: 5 [Streptomyces violascens]
pH range: 4-7 (pH 4.0: about 75% of maximal activity, pH 7.0: about 80% of maximal activity) [Streptomyces violascens]
pH stability: 3-7 (37°C, 1 h, stable) [Streptomyces violascens]
Application: analysis (specific and sensitive determination of L-glutamate) [Streptomyces violascens]

Kusakabe, H.; Midorikawa, Y.; Kuninaka, A.; Yoshino, H. Occurrence of a new enzyme, L-glutamate oxidase in a wheat bran culture extract of Streptomyces sp. X-119-6 (1983), Agric. Biol. Chem., 47, 179-182.
Organisms: Streptomyces sp.
Protein: X-119-6
Substrates and products: L-Asp + O2 + H2O -> 2-oxosuccinamic acid + NH3 + H2O2 (at 0.6% of the activity with L-glutamate, at pH 7.4, no measurable activity at pH 6.0); L-glutamate + O2 + H2O -> 2-oxoglutarate + NH3 + H2O2
Source tissue: wheat bran culture
pH stability: 5.5-10.5 (45°C, 15 min, stable)
Thermal stability: 75 °C (pH 5.5, stable up to)

Kusakabe, H.; Midorikawa, Y.; Fujishima, T.; Kuninaka, A.; Yoshino, H. Purification and properties of a new enzyme, L-glutamate oxidase, from Streptomyces sp. X-119-6 grown on wheat bran (1983), Agric. Biol. Chem., 47, 1323-1328.
Organisms: Streptomyces sp.
Substrates and products: L-Asp + O2 + H2O -> 2-oxosuccinamic acid + NH3 + H2O2 (at 0.6% of the activity with L-glutamate, at pH 7.4, no measurable activity at pH 6.0); L-glutamate + O2 + H2O -> 2-oxoglutarate + NH3 + H2O2
Cofactors: FAD (contains 2 mol of FAD per mol of enzyme)
Inhibitors (-): Cu2+ (no inhibition by CuCl2); PCMB
Specific activity: 55.1 µmol/min/mg
Source tissue: wheat bran culture
Subunits: hexamer (alpha2beta2gamma2, 2 * 44000 + 2 * 19000 + 2 * 9000, SDS-PAGE)
Molecular weight: 9000 Da (alpha2beta2gamma2, 2 * 44000 + 2 * 19000 + 2 * 9000, SDS-PAGE); 19000 Da (alpha2beta2gamma2, 2 * 44000 + 2 * 19000 + 2 * 9000, SDS-PAGE); 44000 Da (alpha2beta2gamma2, 2 * 44000 + 2 * 19000 + 2 * 9000, SDS-PAGE); 140000 Da (gel filtration)
pH optimum: 7-8
pH range: 4-10 (pH 4.0: about 50% of maximal activity pH 10.0: about 40% of maximal activity)
Thermal stability: 37 °C (pH 5.0-10.5, 1 h, stable); 60 °C (pH 5.5-7.0, 15 min, stable); 85 °C (pH 5.5, 15 min, 50% loss of activity)

Kwong, A.W.K.; Grundig, B.; Hu, J.; Renneberg, R. Comparative study of hydrogel-immobilized L-glutamate oxidases for a novel thick-film biosensor and its application in food samples (2000), Biotechnol. Lett., 22, 267-272.
Organisms: Streptomyces sp.
Substrates and products: L-glutamate + O2 + H2O -> 2-oxoglutarate + NH3 + H2O2
Application: analysis (hydrogel-immobilization of L-glutamate oxidases for a novel thick-film biosensor and application in food samples)

Li, G.; Zhang, S.; Yu, J. Immobilization of L-glutamate oxidase and peroxidase for glutamate determination in flow injection analysis system (1996), Appl. Biochem. Biotechnol., 59, 53-61.
Organisms: Streptomyces sp.
Substrates and products: L-glutamate + O2 + H2O -> 2-oxoglutarate + NH3 + H2O2
Application: analysis (immobilization of L-glutamate oxidase and peroxidase for glutamate determination in flow injection analysis system)

Sukhacheva, M.V.; Netrusov, A.I. Extracellular L-glutamate oxidase of Streptomyces sp. Z-11-6: obtainment and properties (2000), Microbiology, 69, 17-20.
Organisms: Streptomyces sp.
Protein: activity of the mutant strain Z-11-6 is 40fold higher than that of the original natural isolate
Substrates and products: L-glutamate + O2 + H2O -> 2-oxoglutarate + NH3 + H2O2
Localisation: extracellular

Sukhacheva, M.V.; Zhuravleva, N.I. Properties of and prospects for practical use of extracellular L-glutamate oxidase of Streptomyces sp. Z-11-6 (2004), Appl. Biochem. Microbiol., 40, 146-150.
Organisms: Streptomyces sp., Streptomyces sp. Z-11-6
Substrates and products: L-glutamate + O2 + H2O -> 2-oxoglutarate + NH3 + H2O2 [Streptomyces sp., Streptomyces sp. Z-11-6]
Cofactors: FAD (prosthetic group, enzyme:FAD ratio is 1:1) [Streptomyces sp.]
Inhibitors (-): PCMB [Streptomyces sp.]
KM: 0.34 mM for L-glutamate [Streptomyces sp.]
Localisation: extracellular [Streptomyces sp.]
Subunits: tetramer (alpha2beta2, 2 * 22500 + 2 * 25000, SDS-PAGE) [Streptomyces sp.]
Molecular weight: 22500 Da (alpha2beta2, 2 * 22500 + 2 * 25000, SDS-PAGE) [Streptomyces sp.]; 25000 Da (alpha2beta2, 2 * 22500 + 2 * 25000, SDS-PAGE) [Streptomyces sp.]; 95000 Da (gel filtration, non-denaturing PAGE) [Streptomyces sp.]
pH optimum: 5.5-8.5 [Streptomyces sp.]
pH stability: 4.5-9.5 (60 min, 37°C, stable) [Streptomyces sp.]
Thermal stability: 50 °C (pH 4.5, 60 min, stable) [Streptomyces sp.]; 60 °C (pH 4.5, 15 min, stable) [Streptomyces sp.]

Toshio, K.; Kazuko, A.; Hajime, S.; meiki, M.; Shoshiro, N. L-Glutamate oxidase from Streptomyces violascens (1983), Chem. Pharm. Bull., 31, 1307-1314.
Organisms: Streptomyces violascens
Substrates and products: L-glutamate + O2 + H2O -> 2-oxoglutarate + NH3 + H2O2; L-glutamine + O2 + H2O -> ? + NH3 + H2O2
Localisation: extracellular
Source tissue: culture supernatant
Molecular weight: 60000

Arima, J.; Tamura, T.; Kusakabe, H.; Ashiuchi, M.; Yagi, T.; Tanaka, H.; Inagaki, K. Recombinant expression, biochemical characterization and stabilization through proteolysis of an L-glutamate oxidase from Streptomyces sp. X-119-6 (2003), J. Biochem., 134, 805-812.
Organisms: Streptomyces sp. X-119-6
Substrates and products: L-glutamate + O2 + H2O -> 2-oxoglutarate + NH3 + H2O2
KM: 0.23 mM for L-glutamate (pH 6.0, 30°C, recombinant enzyme before proteolysis by metalloendopeptidase from Streptomyces griseus. pH 6.0 or 7.4, 30°C, recombinant enzyme treated with metalloendopeptidase from Streptomyces griseus); 5 mM for L-glutamate (pH 7.4, 30°C, recombinant enzyme before proteolysis by metalloendopeptidase from Streptomyces griseus)
kcat: 27 s-1 for L-glutamate (pH 6.0, 30°C, recombinant enzyme before proteolysis by metalloendopeptidase from Streptomyces griseus); 33 s-1 for L-glutamate (pH 7.4, 30°C, recombinant enzyme before proteolysis by metalloendopeptidase from Streptomyces griseus); 49 s-1 for L-glutamate (pH 6.0, 30°C, recombinant enzyme treated with metalloendopeptidase from Streptomyces griseus); 75 s-1 for L-glutamate (pH 7.4, 30°C, recombinant enzyme treated with metalloendopeptidase from Streptomyces griseus)
Subunits: dimer (recombinant enzyme before proteolysis by metalloendopeptidase from Streptomyces griseus); hexamer (alpha2beta2gamma2,recombinant enzyme treated with metalloendopeptidase from Streptomyces griseus)
pH optimum: 7 (recombinant enzyme before proteolysis by metalloendopeptidase from Streptomyces griseus)
Temperature optimum: 35 °C (at pH 7.4, recombinant enzyme before proteolysis by metalloendopeptidase from Streptomyces griseus); 50 °C (at pH 6.0, recombinant enzyme before proteolysis by metalloendopeptidase from Streptomyces griseus); 58 °C (at pH 6.0 and at pH 7.4, recombinant enzyme treated with metalloendopeptidase from Streptomyces griseus)
pH stability: 6 (30°C, 30 min, 50% inactivation, recombinant enzyme before proteolysis by metalloendopeptidase from Streptomyces griseus); 7.4 (50°C, 30 min, 50% inactivation, recombinant enzyme before proteolysis by metalloendopeptidase from Streptomyces griseus)
Thermal stability: 30 °C (pH 7.4, 30 min, 50% inactivation, recombinant enzyme before proteolysis by metalloendopeptidase from Streptomyces griseus); 50 °C (pH 6.0, 30 min, 50% inactivation, recombinant enzyme before proteolysis by metalloendopeptidase from Streptomyces griseus); 75 °C (pH 7.4, 30 min, 50% inactivation, recombinant enzyme treated with metalloendopeptidase from Streptomyces griseus); 80 °C (pH 6.0, 30 min, 50% inactivation, recombinant enzyme treated with metalloendopeptidase from Streptomyces griseus)
Storage: 4°C or -20°C, pH 7.4, stable for several month
Cloning: expression in Escherichia coli. The recombinant enzyme exhibits low thermostability compared to the enzyme isolated from Streptomyces sp. X-119-6 and is an aggregated form. Proteolysis of the recombinant enzyme with metalloendopeptidase from Streptomyces griseus improves the catalytic efficiency at various pH-values and stabilizes the structure of the enzyme
Names used: LGOX

Katsos, N.E.; Labrou, N.E.; Clonis, Y.D. Interaction of L-glutamate oxidase with triazine dyes: selection of ligands for affinity chromatography (2004), J. Chromatogr. B, 807, 277-285.
Organisms: Streptomyces sp.
Substrates and products: L-glutamate + O2 + H2O -> 2-oxoglutarate + NH3 + H2O2
Inhibitors (-): p-aminobenzyloxanylic acid (non-competitive)
Ki: 0.0105 mM for p-aminobenzyloxanylic acid (pH 5.6, 37°C)
KM: 2 mM for L-glutamate (pH 5.6, 37°C)
kcat: 85.8 s-1 for L-glutamate (pH 5.6, 37°C)
Purification: single-step purification with 95% recovery

McMahon, C.P.; Rocchitta, G.; Serra, P.A.; Kirwan, S.M.; Lowry, J.P.; ONeill, R.D. The efficiency of immobilised glutamate oxidase decreases with surface enzyme loading: an electrostatic effect, and reversal by a polycation significantly enhances biosensor sensitivity (2006), Analyst, 131, 68-72.
Organisms: Streptomyces sp.
Substrates and products: L-glutamate + O2 + H2O -> 2-oxoglutarate + NH3 + H2O2
KM: for L-glutamate (KM for surface immobilised GluOx increases systematically with enzyme loading, due in part to electrostatic repulsion between the anionic substrate and neighbouring enzyme molecules at neutral pH)
Application: medicine (Pt/polyethyleneimine/GluOx/poly(o-phenylenediamine) biosensors of both cylinder and disk configurations display superb sensitivity in the linear glutamate calibration region, would provide excellent glutamate sensitivity and spatial resolution in neurochemical monitoring involving small brain areas or layered structures in vivo)
Names used: GluOx; glutamate oxidase

Basu, A.K.; Chattopadhyay, P.; Roychudhuri, U.; Chakraborty, R. Development of biosensor based on immobilized L-glutamate oxidase for determination of monosodium glutamate in food (2006), Indian J. Exp. Biol., 44, 392-398.
Organisms: Streptomyces sp.
Substrates and products: L-glutamate + O2 + H2O -> 2-oxoglutarate + NH3 + H2O2
pH optimum: 6 (immobilized L-GLOD)
Temperature optimum: 24 °C (immobilized L-GLOD, significant decrease in the optimum temperature when L-GLOD is bound to the membrane of the biosensor)
Application: food industry (development of a polarographic biosensor for monosodium glutamate by immobilizing L-GLOD on polycarbonate membrane and attached with oxygen electrode with a push cap system, usage of the membrane for over 20 measurements, showing stability)
Names used: L-GLOD

Upadhyay, S.; Ohgami, N.; Kusakabe, H.; Mizuno, H.; Arima, J.; Tamura, T.; Inagaki, K.; Suzuki, H. Performance characterization of recombinant L-glutamate oxidase in a micro GOT/GPT sensing system (2006), Sens. Actuators B Chem., B119, 570-576.
Organisms: Streptomyces sp.
Substrates and products: L-alanine + O2 + H2O -> ? (slight catalytic activity with the micro L-glutamate sensor with recombinant l-GlOx); L-aspartate + O2 + H2O -> 2-oxoglutarate + NH3 + H2O2 (slight catalytic activity with the micro L-glutamate sensor with recombinant l-GlOx); L-glutamate + O2 + H2O -> 2-oxoglutarate + NH3 + H2O2
Subunits: 1 * 40000, 1 * 17000, and 1 * 12000, SDSPAGE, recombinant enzyme
Molecular weight: 12000 Da (1 * 40000, 1 * 17000, and 1 * 12000, SDSPAGE, recombinant enzyme); 17000 Da (1 * 40000, 1 * 17000, and 1 * 12000, SDSPAGE, recombinant enzyme); 40000 Da (1 * 40000, 1 * 17000, and 1 * 12000, SDSPAGE, recombinant enzyme)
Cloning: overexpression in Escherichia coli JM109
Application: medicine (recombinant l-GlOx may be used for food analysis or in the monitoring of L-glutamate as a neurotransmitter, can be used to construct micro sensors and microanalysis systems, performs very similarly to the commercially available wild-type l-GlOx, the recombinant l-GlOx is suitable for mass production)
Names used: l-GlOx

Zakir Hossain, S.M.; Shinohara, H.; Wang, F.; Kitano, H. Real-time detection of L-glutamate released from C6 glioma cells using a modified enzyme-luminescence method (2007), Anal. Bioanal. Chem., 389, 1961-1966.
Organisms: Streptomyces sp.
Substrates and products: L-aspartate + O2 + H2O -> 2-oxoglutarate + NH3 + H2O2 (0.6% activity compared to L-glutamate); L-glutamate + O2 + H2O -> 2-oxoglutarate + NH3 + H2O2 (100% activity); no activity with amino acids other than L-glutamate and L-aspartate
KM: 0.299 mM for L-glutamate (in phosphate buffer (0.1 M, pH 7.4))
Specific activity: the enzyme exhibits 6.25 units/mg specific activity

Tian, F.; Gourine, A.V.; Huckstepp, R.T.; Dale, N. A microelectrode biosensor for real time monitoring of L-glutamate release (2009), Anal. Chim. Acta, 645, 86-91.
Organisms: Streptomyces sp. X-119-6
Protein: lgoX (Q8L3C7)
pH optimum: 7.4 (assay at)
Temperature optimum: 37 °C (assay at)
Application: biotechnology (an amperometric microbiosensor for real time monitoring L-glutamate release in neural tissue, based on enzymatic oxidation catalyzed by the L-glutamate oxidase is developed. By means of a sol-gel coating method, L-glutamate oxidase is entrapped in a biocompatible gel layer that provides a benign environment and retains enzyme activity on the surface of Pt microelectrode. Prior to gel layer formation, a modification on the surface of Pt microelectrode with poly(phenylene diamine) enables the microbiosensor screen majority of common potential interfering substances existing in physiological samples. The resulting L-glutamate microbiosensors are characterized by a fast response, high sensitivity, favourable selectivity and excellent long-term stability)
Names used: L-glutamate oxidase

Arima, J.; Sasaki, C.; Sakaguchi, C.; Mizuno, H.; Tamura, T.; Kashima, A.; Kusakabe, H.; Sugio, S.; Inagaki, K. Structural characterization of L-glutamate oxidase from Streptomyces sp. X-119-6 (2009), FEBS J., 276, 3894-3903.
Organisms: Streptomyces sp. X-119-6
Subunits: hexamer (mature enzyme forms a hexameric alpha2beta2gamma2 structure)
Molecular weight: 70000 Da (mature LGOX SDS-PAGE and mass spectroscopy); 75000 Da (precursor protein, SDS-PAGE and mass spectroscopy)
Crystal structure: crystals of mature LGOX are grown at 5°C using the sitting drop vapor diffusion method. The LGOX crystals are formed in the presence of alpha-ketoglutarate. LGOX has a deeply buried active site and two entrances from the surface of the protein into the active site. Comparison of the LGOX structure with that of a structurally homologous model of L-amino acid oxidase (LAAO) from snake venom reveales that LGOX has three regions that are absent from the LAAO structure, one of which is involved in the formation of the entrance. The arrangement of the residues composing the active site differs between LGOX and LAAO, and the active site of LGOX is narrower than that of LAAO
Names used: L-glutamate oxidase; LGOX

Ammam, M.; Fransaer, J. Highly sensitive and selective glutamate microbiosensor based on cast polyurethane/AC-electrophoresis deposited multiwalled carbon nanotubes and then glutamate oxidase/electrosynthesized polypyrrole/Pt electrode (2010), Biosens. Bioelectron., 25, 1597-1602.
Organisms: Streptomyces sp.
Source tissue: commercial preparation (recombinant enzyme from expression in Escherichia coli)
Variants: construction of a highly sensitive and selective glutamate microbiosensor based on polypyrrole, multiwalled carbon nanotubes, and glutamate oxidase deposited on the transducer platinum electrode, i.e. Pt/PPy/MWCNT/GluOx electrodes, overview. The biosensor has a high sensitivity, low response to interferences such as ascorbic acid, uric acid and acetaminophen, a fast response time, low detection limit, a linear range of 0.14 mM, and a satisfactory stability, mass transfer-limiting outer membrane of polyurethane, optimization, overview
Application: analysis (the enzyme can be used for detectioon of glutamate and H2O2 in a biosensor)
Names used: GluOx; glutamate oxidase

Arima, J.; Sasaki, C.; Sakaguchi, C.; Mizuno, H.; Tamura, T.; Kashima, A.; Kusakabe, H.; Sugio, S.; Inagaki, K. Structural characterization of l-glutamate oxidase from Streptomyces sp. X-119-6 (2009), FEBS J., 276, 4318-4327.
Organisms: Streptomyces sp.
Protein: lgoX (Q8L3C7)
Natural substrates and products: L-glutamate + O2 + H2O -> 2-oxoglutarate + NH3 + H2O2
Substrates and products: L-glutamate + O2 + H2O -> 2-oxoglutarate + NH3 + H2O2; LGOX has a deeply buried active site and two entrances from the surface of the protein into the active site; products: (not stated)
Cofactors: FAD the enzyme contains one FAD per trimer. The FAD prosthetic group is buried deeply within the enzyme, the isoalloxazine ring of FAD is positioned at the interface between the FAD-binding domain and the substrate-binding domain. It undergoes extensive interactions with the protein residues, overview
Function: the precursor of LGOX has a homodimeric structure and is less active than the mature enzyme with an alpha2beta2gamma2 structure, overview
Post-translational modification: proteolytic modification LGOX is expressed as a single polypeptide precursor in an incompletely active form. It forms a mature enzyme with a hexameric alpha2beta2gamma2 structure formed through protease modification
Subunits: hexamer alpha2beta2gamma2, 2 * 40000-42000, alpha-subunit, 2 * 17000, beta-subunit, + 2 * 10000, gamma-subunit, SDS-PAGE and MALDI-TOF mass spectrometry; monomer 1 * 75000, pre-mature enzyme, SDS-PAGE and MALDI-TOF mass spectrometry; More the precursor of LGOX has a homodimeric structure and is less active than the mature enzyme with an alpha2beta2gamma2 structure, structure determination, overview. LGOX has a deeply buried active site and two entrances from the surface of the protein into the active site, amino acid sequence/primary structure analysis, overview
Molecular weight: 10000 alpha2beta2gamma2, 2 * 40000-42000, alpha-subunit, 2 * 17000, beta-subunit, + 2 * 10000, gamma-subunit, SDS-PAGE and MALDI-TOF mass spectrometry; 17000 alpha2beta2gamma2, 2 * 40000-42000, alpha-subunit, 2 * 17000, beta-subunit, + 2 * 10000, gamma-subunit, SDS-PAGE and MALDI-TOF mass spectrometry; 75000 pre-mature enzyme, SDS-PAGE and MALDI-TOF mass spectrometry
Crystal structure: purified recombinant enzyme, sitting drop vapor diffusion method, mixing of protein solution containing 10 mg/mL protein in 20 mM KPB, pH 7.4, with 5 m; dithiothreitol, with a reservoir solution containing 1.2 M NaH2PO4, 0.8 M K2HPO4, 200 mM LiSO4, 100 mM CAPS, pH 6.2, in a 1:2 ratio, 5°C, 3-4 weeks, X-ray diffraction structure determination and analysis at 2.6 A resolution
Cloning: expression in Escherichia coli strain JM109
Purification: recombinant enzyme from Escherichia coli strain JM109
Application: analysis the enzyme is useful as a component of amperometric L-glutamate sensors used in the food industry and clinical biochemistry
Names used: LGOX

BRENDA reference 724186
Organisms: Streptomyces sp.
Protein: lgoX (Q8L3C7)
Natural substrates and products: L-glutamate + O2 + H2O -> 2-oxoglutarate + NH3 + H2O2 (specific substrate); no activity with L-Leu, L-Phe, L-Asn, L-His, and L-Arg
KM: 0.173 mM for L-glutamate (wild type enzyme, pH and temperature not specified in the publication)
kcat: 53.2 s-1 for L-glutamate (wild type enzyme, pH and temperature not specified in the publication)
kcat/KM: 308 mM-1 s-1 for L-glutamate (wild type enzyme, pH and temperature not specified in the publication)
Variants: H312A (the activity of the mutant enzyme toward L-glutamate is significantly reduced, however it exhibits catalytic activity toward various L-amino acids); R305A (the activity of the mutant enzyme toward L-glutamate is significantly reduced, however it exhibits catalytic activity toward various L-amino acids (best substrate is L-histidine)); R305D (the activity of the mutant enzyme toward L-glutamate is significantly reduced, however it exhibits catalytic activity toward various L-amino acids (best substrate is L-arginine)); R305K (the activity of the mutant enzyme toward L-glutamate is significantly reduced, however it exhibits catalytic activity toward various L-amino acids (best substrate is L-histidine)); R305L (the activity of the mutant enzyme toward L-glutamate is significantly reduced, however it exhibits catalytic activity toward various L-amino acids (best substrate is L-histidine)); W564A (the activity of the mutant enzyme toward L-glutamate is significantly reduced, however it exhibits catalytic activity toward various L-amino acids)
Cloning: mutant enzymes are expressed in Escherichia coli JM109 cells
Purification: DEAE Toyopearl 650 column chromatography
Names used: LGOX

BRENDA reference 742177
Organisms: Streptomyces diastatochromogenes
Protein: lgoX (A0A1B1PF34)
Natural substrates and products: L-glutamate + O2 + H2O -> 2-oxoglutarate + NH3 + H2O2 (the enzyme exhibits strict specificity for L-glutamate)
Substrates and products: L-glutamine + O2 + H2O -> 2-oxoglutaramate + NH3 + H2O2 (0.63% activity compared to L-glutamate)
Cofactors: FAD
KM: 0.15 mM for L-glutamate (proteinase K treated enzyme, at pH 8.0 and 30°C); 0.66 mM for L-glutamate (recombinant enzyme, at pH 8.0 and 30°C)
pH optimum: 7.5
Temperature optimum: 40 °C
Thermal stability: 50 °C (the 50% thermal inactivation temperature of recombinant enzyme is about 50°C)
Stability: the 50% thermal inactivation temperature of the proteinase K treated enzyme is increased from 50 to 70°C
Cloning: expressed in Escherichia coli BL21(DE3) cells
Purification: His trap Ni-NTA column chromatography
Names used: LGOX

BRENDA reference 742179
Organisms: Streptomyces mobaraensis
Protein: A0A1S6XWY4
Natural substrates and products: L-glutamate + O2 + H2O -> 2-oxoglutarate + NH3 + H2O2
Substrates and products: L-glutamine + O2 + H2O -> 2-oxoglutaramate + NH3 + H2O2 (3.6% activity compared to L-glutamate)
Cofactors: FAD
Metals and ions: Na+, Li+, Mn2+, Mg2+ and Ca2+ at 5 mM have no detectable effect on the enzyme activity
KM: 9.3 mM for L-glutamate (at pH 6.0 and 35°C)
Subunits: x * 64000, SDS-PAGE
pH optimum: 6
Temperature optimum: 35 °C
Temperature range: 20-50 °C (more than 80% activity between 20 and 50°C)
pH stability: 4-6 (the recombinant enzyme retains about 90% of its initial activity after being incubated from pH 4.0 to 6.0 at 4°C for 24 h)
Thermal stability: 20-37 °C (the enzyme remains stable between 20 and 37°C for 24 h)
Cloning: expressed in Escherichia coli BL21(DE3) cells
Purification: Ni Sepharose column chromatography
Names used: LGOX

BRENDA reference 743742
Organisms: Streptomyces viridosporus, Streptomyces viridosporus ATCC 14672
Protein: lgoX (D6A5I3) [Streptomyces viridosporus, Streptomyces viridosporus ATCC 14672]
Natural substrates and products: L-glutamate + O2 + H2O -> 2-oxoglutarate + NH3 + H2O2 [Streptomyces viridosporus, Streptomyces viridosporus ATCC 14672]
Cofactors: FAD [Streptomyces viridosporus]
Metals and ions: Mg2+ (about 115% activity at 1 mM) [Streptomyces viridosporus]; not influenced by Li+, Ca2+, and Co2+ [Streptomyces viridosporus]
Inhibitors (-): Cr2+ (about 90% residual activity at 1 mM) [Streptomyces viridosporus]; Cu2+ (less than 40% residual activity at 1 mM) [Streptomyces viridosporus]; Fe3+ (about 42% residual activity at 1 mM) [Streptomyces viridosporus]; Mn2+ (about 65% residual activity at 1 mM) [Streptomyces viridosporus]; Zn2+ (about 25% residual activity at 1 mM) [Streptomyces viridosporus]
Post-translational modification: glycoprotein [Streptomyces viridosporus]
Subunits: x * 69000, SDS-PAGE [Streptomyces viridosporus]
pH optimum: 6.5 [Streptomyces viridosporus]
pH range: 5-7.5 (more than 50% activity between pH 5.0 and 7.5) [Streptomyces viridosporus]
Temperature optimum: 40 °C [Streptomyces viridosporus]
Temperature range: 20-50 °C (more than 60% activity between 20 and 50°C) [Streptomyces viridosporus]
Thermal stability: 40 °C (approximately 90% of the initial enzyme activity remains after incubation at 40°C for 120 min, and about 70% activity remains after a 300 min pre-incubation at this temperature) [Streptomyces viridosporus]
Cloning: expressed in Pichia pastoris GS115 cells [Streptomyces viridosporus]
Names used: GLOD [Streptomyces viridosporus]

Wu, J.; Fan, X.; Liu, J.; Luo, Q.; Xu, J.; Chen, X. Promoter engineering of cascade biocatalysis for alpha-ketoglutaric acid production by coexpressing L-glutamate oxidase and catalase (2018), Appl. Microbiol. Biotechnol., 102, 4755-4764 .
Organisms: Streptomyces viridosporus, Streptomyces viridosporus ATCC 14672
Protein: lgoX (D6A5I3) [Streptomyces viridosporus, Streptomyces viridosporus ATCC 14672]
Natural substrates and products: L-glutamate + O2 + H2O -> 2-oxoglutarate + NH3 + H2O2 [Streptomyces viridosporus, Streptomyces viridosporus ATCC 14672]
KM: 6.3 mM for L-glutamate (pH 6.5, 30°C) [Streptomyces viridosporus]
kcat: 0.02 s-1 for L-glutamate (pH 6.5, 30°C) [Streptomyces viridosporus]
kcat/KM: 0.0033 mM-1 s-1 for L-glutamate (pH 6.5, 30°C) [Streptomyces viridosporus]
Cloning: expression in Escherichia coli [Streptomyces viridosporus]
Application: biotechnology (to simplify technological processes and reduce production costs, cascade biocatalysis for 2-oxoglutarate production is constructed by simultaneously expressing L-glutamate oxidase (LGOX) from Streptomyces viridosporus and KatG from Escherichia coli W3110 in Escherichia coli BL21 (DE3). In vivo cascade biocatalysis is constructed and optimized by promoter engineering to finely control the coexpression of LGOX and KatG, thus resulting in a significant increase in 2-oxoglutarate concentration and its conversion rate with no catalase addition) [Streptomyces viridosporus]; synthesis (to simplify technological processes and reduce production costs, cascade biocatalysis for 2-oxoglutarate production is constructed by simultaneously expressing L-glutamate oxidase (LGOX) from Streptomyces viridosporus and KatG from Escherichia coli W3110 in Escherichia coli BL21 (DE3). In vivo cascade biocatalysis is constructed and optimized by promoter engineering to finely control the coexpression of LGOX and KatG, thus resulting in a significant increase in 2-oxoglutarate concentration and its conversion rate with no catalase addition) [Streptomyces viridosporus]
Names used: LGOX [Streptomyces viridosporus]

Rao, B.; Zhou, R.; Dong, Q.; Liao, X.; Liu, F.; Chen, W.; Liu, X.; Min, Y.; Wang, Y. Efficient surface display of L-glutamate oxidase and L-amino acid oxidase on Pichia pastoris using multi-copy expression strains (2020), Biotechnol. Bioprocess Eng., 25, 571-579 .
Organisms: Saccharomyces cerevisiae
Natural substrates and products: L-glutamate + O2 + H2O -> 2-oxoglutarate + NH3 + H2O2
Cloning: successfully expressed by using pHBM905BDM in Pichia pastoris
Application: industry (displaying L-glutamate oxidase/L-amino acid oxidase on the Pichia pastoris surface generates a useful whole cell biocatalyst for 2-oxoglutarate production that can be applied in industry)
Names used: GLOD

BRENDA reference 764600
Organisms: Streptomyces mobaraensis
Application: synthesis (development of glutaric acid production consortium system with 2-oxoglutarate regeneration by glutamate oxidase in Escherichia coli)
Names used: GOX

Zhang, X.; Xu, N.; Li, J.; Ma, Z.; Wei, L.; Liu, Q.; Liu, J. Engineering of L-glutamate oxidase as the whole-cell biocatalyst for the improvement of alpha-ketoglutarate production (2020), Enzyme Microb. Technol., 136, 109530 .
Organisms: Streptomyces mobaraensis
Protein: A0A1S6XWY4
Natural substrates and products: L-glutamate + O2 + H2O -> 2-oxoglutarate + NH3 + H2O2
KM: 2.7 mM for L-glutamate (pH 7.4, 37°C, mutant enzyme S280T/H533L); 3.1 mM for L-glutamate (pH 7.4, 37°C, mutant enzyme H533L); 3.2 mM for L-glutamate (pH 7.4, 37°C, mutant enzyme S280T); 11.7 mM for L-glutamate (pH 7.4, 37°C, wild-type enzyme)
kcat: 0.164 s-1 for L-glutamate (pH 7.4, 37°C, wild-type enzyme); 0.187 s-1 for L-glutamate (pH 7.4, 37°C, mutant enzyme S280T); 0.201 s-1 for L-glutamate (pH 7.4, 37°C, mutant enzyme H533L); 0.204 s-1 for L-glutamate (pH 7.4, 37°C, mutant enzyme S280T/H533L)
kcat/KM: 0.014 mM-1 s-1 for L-glutamate (pH 7.4, 37°C, wild-type enzyme); 0.0584 mM-1 s-1 for L-glutamate (pH 7.4, 37°C, mutant enzyme S280T); 0.0648 mM-1 s-1 for L-glutamate (pH 7.4, 37°C, mutant enzyme H533L); 0.0756 mM-1 s-1 for L-glutamate (pH 7.4, 37°C, mutant enzyme S280T/H533L)
Variants: F94L (single point mutant with improved enzymatic activity); H533R (single point mutant with improved enzymatic activity); I282M (single point mutant with improved enzymatic activity); S280T (single point mutant with improved enzymatic activity); S280T/H533L (mutant shows 90% higher enzymatic activity than the wild-type control)
Application: biotechnology (engineering of L-glutamate oxidase has great potentials to enhance the industrial production of 2-oxoglutarate. A whole-cell biocatalyst for 2-oxoglutarate production is developed by co-expression of both S280T/H533L mutant and KatE catalase. S280T/H533L mutant has high maximal velocity (Vmax: 0.2313 mM/mg/min) and the low Km-value of 2.7 mM. Randomized ribosome binding site (RBS) sequences are introduced to generate vectors with varying expression levels of S280T/H533L and KatE, and two optimized coexpression strains are obtained after screening. The 2-oxoglutarate production reaches a maximum titer of 181.9 g/l after 12 h conversation using the optimized whole-cell biocatalyst, with a molar conversion rate of substrate higher than 86.3% in the absence of exogenous catalase, while the molar conversion rate of substrate using the wild-type biocatalyst is less than 30%); synthesis (engineering of L-glutamate oxidase has great potentials to enhance the industrial production of 2-oxoglutarate. A whole-cell biocatalyst for 2-oxoglutarate production is developed by co-expression of both S280T/H533L mutant and KatE catalase)
Names used: LGOX